Organism: Homo sapiens
Source: GPCRdb, subfamily

Members (3):
OR12D1, OR12D2, OR12D3

Category: Odorant family 12